Curated chemical-gene interactions, Comparative Toxicogenomics Database
Organism: Danio rerio

The compound affects the expression of mRNA:
- ercc2, rad51 (PMID 25612249)

The compound results in increased expression of mRNA:
- rad23b, sod1 (PMID 25612249)

The compound results in decreased expression of mRNA:
- xpc (PMID 25612249)

Effects on cell and tissue processes:
- the compound results in increased cellular response to DNA damage stimulus, in Embryo, Nonmammalian, Cell Line (PMID 25612249)

Compound: Ethyl Methanesulfonate (MeSH D005020)
